Slc36a4
Organism: Mus musculus
Protein name: Neutral amino acid uniporter 4

Ligands in cell-cell communication lists:
1. L-Tryptophan: listed by MEBOCOST; metabolite transporter